# PedR regulon

Organism: Thermosynechococcus elongatus BP-1
Source: RegPrecise 3
Regulator type: Transcription factor
Regulation mode: repressor (activator)
Size: 2 genes in 2 operons
Method: comparative genomics reconstruction; positions are relative to the first gene's start codon

Regulated operons:
Operon pedR
  Site: AAGTAATTATACGG at -22 (score 4.6)
  pedR: Thioredoxin status sensitive transcription regulator, LuxR family
Operon ndhD
  Site: AGGTATATATTCTT at -64 (score 4.4)
  ndhD: NADH dehydrogenase subunit

Biological process: Photosynthesis; Carbon fixation
Effector: Trx, thioredoxin protein
Regulator family: LuxR
Regulator locus tag: tsl1865
Regulog: PedR - Cyanobacteria
